Dihydrodipicolinate synthase (dapA, PA1010); also called DHDPS

Organism: Pseudomonas aeruginosa PAO1
Location: Cytoplasm
General function: Involved in catalytic activity
Specific function: L-aspartate 4-semialdehyde + pyruvate = dihydrodipicolinate + 2 H(2)O

Metabolites
(2S,4S)-4-Hydroxy-2,3,4,5-tetrahydrodipicolinate; 2,3-Dihydrodipicolinic acid; Hydrogen ion; L-Aspartate-semialdehyde; Pyruvic acid; Water

Gene Ontology
Function: carbon-oxygen lyase activity; catalytic activity; dihydrodipicolinate synthase activity; hydro-lyase activity; lyase activity
Process: carboxylic acid biosynthetic process; cellular metabolic process; diaminopimelate biosynthetic process; metabolic process; organic acid biosynthetic process; organic acid metabolic process